Reaction: 25(R)Tetrahca Coenzyme A (MNXM744531) [side 1] = 25(R)Tetrahca Coenzyme A (MNXM744531) [side 2]
Mass and charge balanced. Transport between compartments.
Compounds:
- 25(R)Tetrahca Coenzyme A (MNXM744531; biggM:M00615), C48H80N7O21P3S, charge 0, SMILES CC(C(=O)SCCNC(=O)CCNC(=O)[C@H](O)C(C)(C)COP(=O)(O)OP(=O)(O)OC[C@H]1O[C@@H](N2C=NC3=C2N=CN=C3N)[C@H](O)[C@@H]1OP(=O)(O)O)C(O)CC[C@@H](C)C1CCC2C3C(C[C@H](O)[C@@]21C)[C@@]1(C)CC[C@@H](O)CC1C[C@H]3O

The same reaction in each source database:
- BiGG: 25(R)Tetrahca Coenzyme A [peroxisome] = 25(R)Tetrahca Coenzyme A [cytosol]
- VMH: 25(R)Tetrahca Coenzyme A [cytosol] => 25(R)Tetrahca Coenzyme A [peroxisome]

Names: HMR 1758

Source identifiers: BiGG HMR_1758, VMH HMR_1758
MetaNetX MNXR158448
